Pathway figure: IL-6 Receptor and gp130 Receptor signaling: IL-6 binds to the IL-6 receptor (1)
Paper: Inflammation and Cardiac Outcome. P.J. Hohensinner, et al. Curr Opin Infect Dis. ;24(3):259-264. PMC4497511, F1

Caption: IL-6 Receptor and gp130 Receptor signaling: IL-6 binds to the IL-6 receptor (1). The complex of the cytokine with the receptor allows then the recruitment and dimerization of the signaling receptor unit gp130 (2). Downstream signaling of the gp130 receptor include activation of JAK/STAT, Akt and MEK/ERK. Activation of the JAK/STAT pathway was reported to have short term cardioprotective effects as well as inflammation-promoting long term effects []. AKT signaling in the heart includes activation of repair and regeneration pathways [, ]. MEK/ERK activation might lead to hypertrophy and cell survival [].
